EC 2.7.1.83: pseudouridine kinase

Class: Transferases (EC 2.-.-.-) > Transferring phosphorus-containing groups (EC 2.7.-.-) > Phosphotransferases with an alcohol group as acceptor (EC 2.7.1.-)
Reaction catalysed:
- pseudouridine + ATP = psi-UMP + ADP + H(+)
Rhea reactions: pseudouridine + ATP = psi-UMP + ADP + H(+) (RHEA:22448)
Cofactors recorded on its proteins: Mn(2+) (1)

Swiss-Prot proteins (3 in 3 organisms):
- Arabidopsis thaliana (Mouse-ear cress): PUKI (Q94AT3)
- Escherichia coli (strain K12): psuK (P30235)
- Schizosaccharomyces pombe (strain 972 / ATCC 24843) (Fission yeast): SPBC1861.05 (Q9USY1)
